A KEGG ortholog group

Functional classification:
  KEGG Orthology (KO) > Not Included in Pathway or Brite > Unclassified: genetic information processing > Replication and repair

The ortholog described above: putative transposase
KEGG ortholog K07493

Genes in model organisms:
  Mycobacterium tuberculosis H37Rv: Rv0920c, Rv1047, Rv1199c, Rv2512c, Rv3023c, Rv3115, Rv3640c
  Synechocystis sp. PCC 6803: ssl1277

Cross-references:
  COG: COG3328
